One subsystem of iAF692, a genome-scale metabolic model of Methanosarcina barkeri str. Fusaro: 2 reactions and 2 genes.

- 5 H+ + 3 Nicotinamide adenine dinucleotide - reduced + Nitrite => 2 H2O + 3 Nicotinamide adenine dinucleotide + Ammonium in the cytosol. Nitrite Reductase (NADH) (EC 1.7.1.4, 1.7.1.15), encoded by Mbar_A1597 or Mbar_A3664.
- 5 H+ + 3 Nicotinamide adenine dinucleotide phosphate - reduced + Nitrite => 2 H2O + 3 Nicotinamide adenine dinucleotide phosphate + Ammonium in the cytosol. Nitrite Reductase (NADPH) (EC 1.7.1.4), encoded by Mbar_A1597 or Mbar_A3664.

Subsystem: Nitrogen Metabolism